Caption: Mechanism of action of CO on rumen bacteria. This schematic demonstrates the selective inhibition of Gram-positive bacteria and protozoa by MCFAs. This antimicrobial action alters the bacterial community structure and enzyme activities, ultimately shifting rumen fermentation toward a more glucogenic pathway characterized by increased propionate production and lower methane emissions [based on concepts from (20, 23, 79, 84, 88)]
Paper: A review on the use of coconut oil to mitigate methane emissions in ruminants: mechanisms of action and research progress. Lun Sun, et al. Front Vet Sci. 2026 Apr 30;13(NA). PMC13171516, F4
Pathway figure: Action of CO on rumen bacteria
